An enzyme

[Reaction]
UMP + 2-oxoglutarate + O2 = 5'-dehydrouridine + succinate + CO2 + phosphate

[Reactions in KEGG]
UMP + 2-Oxoglutarate + Oxygen <=> 5'-Dehydrouridine + Succinate + CO2 + Orthophosphate (R11053)

[Substrates]
UMP; 2-oxoglutarate; O2

[Products]
5'-dehydrouridine; succinate; CO2; phosphate

The enzyme described above: uridine-5'-phosphate dioxygenase
EC 1.14.11.49
Class: Oxidoreductases > Acting on paired donors, with incorporation or reduction of molecular oxygen > With 2-oxoglutarate as one donor, and incorporation of one atom of oxygen into each donor
Systematic name: UMP,2-oxoglutarate:oxygen oxidoreductase
Also called: lipL (gene name)

[Comment]
The enzyme catalyses a net dephosphorylation and oxidation of UMP to generate 5'-dehydrouridine, the first intermediate in the biosynthesis of the unusual aminoribosyl moiety found in several C7-furanosyl nucleosides such as A-90289s, caprazamycins, liposidomycins, muraymycins and FR-900453. Requires Fe2+.

[Orthologs]
uridine-5'-phosphate dioxygenase (lipL, K25061)

[History]
EC 1.14.11.49 created 2015

[References]
Yang Z et al. Characterization of LipL as a non-heme, Fe(II)-dependent alpha-ketoglutarate:UMP  dioxygenase that generates uridine-5'-aldehyde during A-90289 biosynthesis. J Biol Chem 286:7885-92 (2011) PMID:21216959
Yang Z et al. Fe(II)-dependent, uridine-5'-monophosphate alpha-ketoglutarate dioxygenases in the synthesis of 5'-modified nucleosides. Methods Enzymol 516:153-68 (2012) PMID:23034228
